Relations of Homo sapiens MYORG in Comparative Toxicogenomics Database, through Pathway Commons
This database curates links between chemicals and genes. Its gene-to-gene pairs are inferred by rule, often only because both genes are linked to the same chemical, so the cited papers may not show a direct effect.

MYORG has its state changed by AQP7 [PMID 11972053, 32406909]; AQP9 [PMID 11972053, 19341753, 32406909]; AS3MT [PMID 28537708, 32406909]; CTSL [PMID 23968587, 32406909]; GSTO1 [PMID 16930657, 32406909]; PNP [PMID 12928150, 19248796, 32406909]; SLCO1B1 [PMID 16479312, 32406909].
MYORG is affected by 2,2',4,4'-Tetrabromodiphenyl ether [PMID 19095052, 32653021]; 4-\{[(5,5,8,8-tetramethyl-5,6,7,8-tetrahydronaphthalen-2-yl)carbonyl]amino\}benzoic acid [PMID 16982809]; Delta(9)-tetrahydrocannabinol [PMID 29691375]; N(alpha)-methyl-L-tryptophan [PMID 31054353]; N-methyl-4-phenylpyridinium [PMID 24810058]; Rosiglitazone [PMID 16982809]; acrylamide [PMID 32763439]; aflatoxin B1 [PMID 27153756]; aristolochic acid A [PMID 33212167]; arsenite(3-) [PMID 32406909]; benzo[a]pyrene [PMID 27901495, 32234424]; bisphenol A [PMID 30903817, 31601247]; clothianidin [PMID 29044138]; dicrotophos [PMID 28302478]; perfluorononanoic acid [PMID 32588087]; sodium arsenite [PMID 34032870]; sunitinib [PMID 31533062]; valproic acid [PMID 29154799].
MYORG is in a complex with G3BP1.